Pathway figure: Possible neuroprotective mechanisms of full-length osteopontin (FL-OPN) and osteopontin N-half (OPN N-half)
Paper: Increased Plasma Levels of Thrombin-Cleaved Osteopontin in Patients with Delayed Cerebral Infarction After Aneurysmal Subarachnoid Hemorrhage. Kazuaki Aoki, et al. Int J Mol Sci. 2025 Mar;26(6). PMC11943441, F6
Candidate Homo sapiens genes, from OCR of the figure and alias matching: PTK2, AKT1, AKT2, AKT3, PIK3CA, PIK3CB, PIK3CD, PIK3CG, PIK3R3, PIK3R4, PIK3R5, PIK3R6, PIK3R1, PIK3R2, ADRA1D, NFKB1, DUSP1, MAPK1, MAPK3, MAPK11, MAPK12, MAPK13, MAPK14, MAPK8, MAPK9, MAPK10, ILK, RAC1, SPP1, SMAD1, SMAD4, SMAD5, SMAD6, SMAD7, SMAD9, SMAD2, SMAD3, TGFB1, TGFB2, TGFB3

Caption: Possible neuroprotective mechanisms of full-length osteopontin (FL-OPN) and osteopontin N-half (OPN N-half). Both FL-OPN and OPN N-half contain an Arg-Gly-Asp (RGD) sequence and bind to RGD-dependent integrins on the cell surface, inducing angiopoietin-1 and mitogen-activated protein kinase (MAPK) phosphatase-1 (MKP-1), inhibiting nuclear factor κB (NF-κB), activating focal adhesion kinase (FAK) to activate phosphatidylinositol 3-kinase (PI3K)–Akt signaling or upregulate autophagy-related proteins, and/or activating the integrin-linked kinase (ILK)–Rac-1 pathway, resulting in suppressing neuronal apoptosis, blood–brain barrier (BBB) disruption, and cerebral vasospasm. Thrombin cleavage of FL-OPN generates the OPN N-half, which exposes a Ser-Val-Val-Tyr-Gly-Leu-Arg (SVVYGLR)-containing motif sequence that activates the transforming growth factor (TGF)-β/Smad signaling pathway to promote tissue regeneration and angiogenesis through binding to the TGF-β receptor or RGD-independent integrins, or enhances microglial motility and phagocytic activity through activation of the FAK, MAPK, and Akt signaling pathways. All mechanisms may act neuroprotectively, and the OPN N-half is thought to be more neuroprotective than FL-OPN because OPN N-half acts through both the RGD- and SVVYGLR-containing motif sequences
